Organism: Staphylococcus aureus (strain MW2)

Sub-pathway: UDP from UMP (UMPK route)
Step 1 of 1: Uridylate kinase, gene pyrH (MW1141), UniProt P65937, EC 2.7.4.22
  UMP + ATP = UDP + ADP [RHEA:24400]
  Regulation: Allosterically activated by GTP. Inhibited by UTP.
  Location: Cytoplasm
  Function: Catalyzes the reversible phosphorylation of UMP to UDP.
  Evidence for the pathway: by sequence model

Sub-pathway: CTP from UDP
Step 2 of 2: CTP synthase, gene pyrG (MW2051), UniProt P65924, EC 6.3.4.2
  UTP + L-glutamine + ATP + H2O = CTP + L-glutamate + ADP + phosphate + 2 H(+) [RHEA:26426]
  L-glutamine + H2O = L-glutamate + NH4(+) [RHEA:15889]
  UTP + NH4(+) + ATP = CTP + ADP + phosphate + 2 H(+) [RHEA:16597]
  Regulation: Allosterically activated by GTP, when glutamine is the substrate; GTP has no effect on the reaction when ammonia is the substrate. The allosteric effector GTP functions by stabilizing the protein conformation that binds the tetrahedral intermediate(s) formed during glutamine hydrolysis. Inhibited by the product CTP, via allosteric rather than competitive inhibition.
  Evidence for the pathway: by sequence model

Pathway: CTP biosynthesis via de novo pathway (pyrimidine metabolism) in Staphylococcus aureus (strain MW2).
